Curated chemical-gene interactions, Comparative Toxicogenomics Database
Organism: Homo sapiens

The compound results in decreased activity of protein:
- FUT8 (PMID 12770769)

The compound binds to protein:
- GMDS (PMID 25526675)

Effects on cell and tissue processes:
- [[Omeprazole results in increased susceptibility to Cisplatin] which affects guanosine metabolic process] which affects the abundance of the compound, in A549 Cells (PMID 35447140)
- [sodium arsenite affects guanosine metabolic process] which results in increased abundance of the compound, in Hep G2 Cells (PMID 38734222)
- [shuanghuang shengbai affects purine nucleotide metabolic process] which affects the abundance of the compound, in Lung, Cell Line, Tumor (PMID 36933457)

Compound: Guanosine Monophosphate (MeSH D006157)
